Reaction: SRE-CaERG2-DNA + CaUpc2 <-> Protein-DNA complex (SABIO-RK)

Candida albicans: enzyme, UPC2 (Q59QC7). Source: Novel antifungal drug discovery based on targeting pathways regulating the fungus-conserved Upc2 transcription factor (PMID 24145546).
  CaUpc2 + SRE-CaERG2-DNA => Protein-DNA complex; pH 7, 22 °C; Km(CaUpc2) 5e-08 M